Category: IG;OtherOther
Organism: Homo sapiens
Source: Surfaceome, subclasses

Members (9):
CD101, CD226, GPA33, ICAM3, IGSF11, IGSF3, IGSF5, IGSF6, IGSF8